ZDB-PUB-190826-13
Organism: Danio rerio
Type: Gene Ontology causal activity model
Gene products: gabrr1

Steps, upstream to downstream:
1. activity of gabrr1 [PMID 31444245]
   is causally upstream of or within, negative effect (-) step 2 (regeneration) [PMID 31444245]
2. regeneration
   occurs in: melanocyte [PMID 31444245]
3. activity of gabrr1 [PMID 31444245]
   is causally upstream of or within, positive effect (+) step 4 (negative regulation of G0 to G1 transition) [PMID 31444245]
4. negative regulation of G0 to G1 transition
   occurs in: melanocyte [PMID 31444245]
Other statements:
- gabrr1
- melanocyte
- molecular_function
- negative regulation of G0 to G1 transition
- regeneration